Biosynthesis of anacyclamide D8P, sphaerocyclamide in Sphaerospermopsis sp. LEGE 00249

Organism: Sphaerospermopsis sp. LEGE 00249 (NCBI taxon 1380707)
Biosynthetic class: ribosomal, RiPP
Locus: MF140698.1
Annotation: completeness unknown, quality questionable.

Compounds
- anacyclamide D8P
- sphaerocyclamide

Genes, in cluster order
- sphC (AVD53608.1): sphaerocyclamide synthesis protein SphC
- sphB (AVD53609.1): sphaerocyclamide synthesis protein SphB
- sphA (AVD53610.1): sphaerocyclamide synthesis protein SphA. predicted role: biosynthetic; domains Peptidase_S8, cyanobactin_synth
- sphE (AVD53611.1): sphaerocyclamide synthesis protein SphE. predicted role: biosynthetic; domains cyanobactin_precursor
- AVG44180.1: transposase
- sphF (AVD53612.1): sphaerocyclamide synthesis protein SphF
- AXU44625.1: Uma2 family endonuclease
- AVD53613.1: hypothetical protein
- AVG44181.1: Xisl protein
- sphG (AVG44182.1): sphaerocyclamide synthesis protein SphG. predicted role: biosynthetic; domains Peptidase_S8, cyanobactin_synth

References: PMID 30266955, doi:10.26434/chemrxiv.5346739.v1